Organism: Bos taurus
Type: enzyme
EC: 1.14.99.29
General function: Energy production and conversion
Specific function: Catalyzes the hydroxylation of the N(6)-(4-aminobutyl)-L-lysine intermediate produced by deoxyhypusine synthase/DHPS on a critical lysine of the eukaryotic translation initiation factor 5A/eIF-5A. This is the second step of the post-translational modification of that lysine into an unusual amino acid residue named hypusine. Hypusination is unique to mature eIF-5A factor and is essential for its function.

## Pathways
EIF5A hypusination; Protein modification

## Associated metabolites
Iron; Deoxyhypusine

Protein: Deoxyhypusine hydroxylase (gene DOHH, UniProt Q0VC53, BMDBP00672)